Organism: Burkholderia
Source: RegPrecise 3
Regulator type: Transcription factor
Regulation mode: repressor
Genomes: Burkholderia phymatum STM815 (5 genes); Burkholderia sp. 383 (5 genes)
Most common sites: TTACTGTATCGATACACTAA

Regulated gene orthologs, most conserved first:
- Bphy_6992 (Putative TRAP transporter, periplasmic protein): 2 of 2 genomes (Bphy_6992, Bcep18194_B1309)
- Bphy_6993 (Putative TRAP transporter, permease protein): 2 of 2 genomes (Bphy_6993, Bcep18194_B1310)
- Bphy_6994 (Predicted transcriptional regulator, LacI family): 2 of 2 genomes (Bphy_6994, Bcep18194_B1311)
- PF00389 (Putative phosphoglycerate dehydrogenase): 2 of 2 genomes (Bphy_6995, Bcep18194_B1312)
- PF04909 (Amidohydrolase 2): 2 of 2 genomes (Bphy_6996, Bcep18194_B1313)

Regulog: Bphy_6994 - Burkholderia
Regulator family: LacI
